pathway: Pentose phosphate pathway

ModelSEED model template for microbial. Each reaction is followed by the functional roles that bring it into a model.

ATP + D-Ribose <=> ADP + H+ + ribose-5-phosphate (rxn00772; conditional)
  requires: Ribokinase (EC 2.7.1.15)
NAD + beta-D-Glucose <=> NADH + H+ + Gluconolactone (rxn01108; conditional)
  requires: Glucose 1-dehydrogenase (EC 1.1.1.47) OR glucose 1-dehydrogenase (EC 1.1.1.47)
H2O + Gluconolactone => H+ + GLCN (rxn01107; conditional)
  requires: Gluconolactonase (EC 3.1.1.17)
GLCN => H2O + 2-keto-3-deoxygluconate (rxn01121; conditional)
  requires: Gluconate dehydratase (EC 4.2.1.39)
ATP + 2-keto-3-deoxygluconate <=> ADP + H+ + 2-Keto-3-deoxy-6-phosphogluconate (rxn01123; conditional)
  requires: 2-dehydro-3-deoxygluconate kinase (EC 2.7.1.45)
2-Keto-3-deoxy-6-phosphogluconate <=> Pyruvate + Glyceraldehyde3-phosphate (rxn03884; conditional)
  requires: 2-dehydro-3-deoxyphosphogluconate aldolase (EC 4.1.2.14) AND 4-Hydroxy-2-oxoglutarate aldolase (EC 4.1.3.16)
Glyceraldehyde3-phosphate + Sedoheptulose7-phosphate <=> D-fructose-6-phosphate + D-Erythrose4-phosphate (rxn01333; conditional)
  requires: Transaldolase (EC 2.2.1.2)
Glyceraldehyde3-phosphate + beta-D-Fructose 6-phosphate <=> D-Xylulose5-phosphate + D-Erythrose4-phosphate (rxn15271; conditional)
  requires: Transketolase (EC 2.2.1.1)
Glyceraldehyde3-phosphate + Sedoheptulose7-phosphate <=> D-Erythrose4-phosphate + beta-D-Fructose 6-phosphate (rxn29919; gapfilling)
D-arabino-6-Phospho-hex-3-ulose <=> beta-D-Fructose 6-phosphate (rxn16622; conditional)
NADP + beta-D-Glucose <=> NADPH + H+ + Gluconolactone (rxn01109; conditional)
  requires: Glucose 1-dehydrogenase (EC 1.1.1.47) OR glucose 1-dehydrogenase (EC 1.1.1.47)
NADP + D-Glucose <=> NADPH + H+ + Gluconolactone (rxn04945; conditional)
  requires: glucose 1-dehydrogenase (NADP+) (EC 1.1.1.119)
NADP + alpha-D-Glucose <=> NADPH + H+ + Gluconolactone (rxn15662; gapfilling)
O2 + beta-D-Glucose <=> H2O2 + Gluconolactone (rxn01110; conditional)
  requires: glucose oxidase (EC 1.1.3.4) OR hexose oxidase (EC 1.1.3.5)
Glucosaminate <=> NH3 + 2-keto-3-deoxygluconate (rxn01126; conditional)
ATP + 2-keto-3-deoxygluconate => ADP + H+ + 2-Dehydro-3-deoxy-D-galactonate 6-phosphate (rxn15220; gapfilling)
NADP + beta-D-Glucose 6-phosphate <=> NADPH + H+ + 6-phospho-D-glucono-1-5-lactone (rxn01975; conditional)
  requires: Glucose-6-phosphate 1-dehydrogenase (EC 1.1.1.49) OR glucose-6-phosphate dehydrogenase (EC 1.1.1.49)
H2O + 6-phospho-D-glucono-1-5-lactone => H+ + 6-Phospho-D-gluconate (rxn01476; conditional)
  requires: 6-phosphogluconolactonase (EC 3.1.1.31), eukaryotic type OR 6-phosphogluconolactonase (EC 3.1.1.31)
NADP + 6-Phospho-D-gluconate => NADPH + CO2 + D-Ribulose5-phosphate (rxn01115; conditional)
  requires: 6-phosphogluconate dehydrogenase, decarboxylating (EC 1.1.1.44) OR phosphogluconate dehydrogenase (decarboxylating) (EC 1.1.1.44)
deoxyribose-1-phosphate <=> deoxyribose-5-phosphate (rxn01986; conditional)
  requires: Phosphopentomutase (EC 5.4.2.7)
deoxyribose-5-phosphate <=> Acetaldehyde + Glyceraldehyde3-phosphate (rxn00784; conditional)
  requires: Deoxyribose-phosphate aldolase (EC 4.1.2.4)
ATP + Ribose 1,5-bisphosphate <=> ADP + PRPP (rxn04651; conditional)
D-Glucose + Q <=> Gluconolactone + QH2 (rxn07122; conditional)
  requires: quinoprotein glucose dehydrogenase (EC 1.1.5.2)
beta-D-Glucose + A <=> Gluconolactone + AH2 (rxn15031; gapfilling)
A + alpha-D-Glucose <=> Gluconolactone + AH2 (rxn15032; gapfilling)
beta-D-Glucose + Q => Gluconolactone + QH2 (rxn15632; gapfilling)
Q + alpha-D-Glucose => Gluconolactone + QH2 (rxn15633; gapfilling)
ATP + GLCN <=> ADP + H+ + 6-Phospho-D-gluconate (rxn01275; conditional)
  requires: Gluconokinase (EC 2.7.1.12) OR gluconokinase (EC 2.7.1.12)
NAD + 6-Phospho-D-gluconate <=> NADH + H+ + 6-Phospho-2-dehydro-D-gluconate (rxn01474; conditional)
  requires: phosphogluconate 2-dehydrogenase (EC 1.1.1.43)
NADP + 6-Phospho-D-gluconate <=> NADPH + H+ + 6-Phospho-2-dehydro-D-gluconate (rxn01475; conditional)
  requires: phosphogluconate 2-dehydrogenase (EC 1.1.1.43)
ATP + 2-Dehydro-D-gluconate <=> ADP + H+ + 6-Phospho-2-dehydro-D-gluconate (rxn01921; conditional)
  requires: dehydrogluconokinase (EC 2.7.1.13)
NADP + GLCN <=> NADPH + H+ + 2-Dehydro-D-gluconate (rxn01277; conditional)
  requires: gluconate 2-dehydrogenase (EC 1.1.1.215)
FAD + GLCN <=> 2-Dehydro-D-gluconate + FADH2 (rxn01279; conditional)
  requires: Gluconate 2-dehydrogenase (EC 1.1.99.3), membrane-bound, flavoprotein OR Gluconate 2-dehydrogenase (EC 1.1.99.3), membrane-bound, gamma subunit OR Gluconate 2-dehydrogenase (EC 1.1.99.3), membrane-bound, cytochrome c OR gluconate 2-dehydrogenase (acceptor) (EC 1.1.99.3)
6-Phospho-D-gluconate => H2O + 2-Keto-3-deoxy-6-phosphogluconate (rxn01477; conditional)
  requires: Phosphogluconate dehydratase (EC 4.2.1.12)
ADP + H+ + deoxyribose-5-phosphate <=> ATP + Thyminose (rxn01987; conditional)
  requires: Ribokinase (EC 2.7.1.15)
6-Phospho-D-gluconate => H2O + 2-Dehydro-3-deoxy-D-galactonate 6-phosphate (rxn15296; gapfilling)
2-keto-3-deoxygluconate <=> Pyruvate + D-Glyceraldehyde (rxn15750; conditional)